Molybdopterin biosynthesis in Clostridium botulinum (strain Loch Maree / Type A3)

Class: Cofactor biosynthesis

Member: GTP 3',8-cyclase, gene moaA (CLK_1397), UniProt B1KU20, EC 4.1.99.22
  GTP + AH2 + S-adenosyl-L-methionine = (8S)-3',8-cyclo-7,8-dihydroguanosine 5'-triphosphate + 5'-deoxyadenosine + L-methionine + A + H(+) [RHEA:49576]
  Cofactors: [4Fe-4S] cluster
  Evidence for the pathway: by sequence model
